Reaction: Coenzyme A + (R)-2-(2-Carboxyethyl)-3-methyl-6-oxocyclohex-1-ene-1-carboxyl-CoA <-> Acetyl-CoA + 4-Methyl-5-oxo-octanedioyl-CoA (SABIO-RK)

Rhodococcus jostii: Other carbon-carbon lyases (EC 4.1.99), ipdA (Q0S7P9), ipdB (Q0S7Q0). Source: IpdAB, a virulence factor in Mycobacterium tuberculosis, is a cholesterol ring-cleaving hydrolase (PMID 29581275).
  - Coenzyme A + (R)-2-(2-Carboxyethyl)-3-methyl-6-oxocyclohex-1-ene-1-carboxyl-CoA => 4-Methyl-5-oxo-octanedioyl-CoA + Acetyl-CoA; cofactor Mg2+; rate law Michaelis-Menten; recombinant; 25 °C; concentration(Mg2+) 0.001 M, concentration(unknown compound) 1e-08 M, kcat/Km((R)-2-(2-Carboxyethyl)-3-methyl-6-oxocyclohex-1-ene-1-carboxyl-CoA) 5 M^-1 s^-1, Km((R)-2-(2-Carboxyethyl)-3-methyl-6-oxocyclohex-1-ene-1-carboxyl-CoA) 0.00012 M, concentration((R)-2-(2-Carboxyethyl)-3-methyl-6-oxocyclohex-1-ene-1-carboxyl-CoA) 2e-05 to 0.00011 M, concentration(Coenzyme A) 5e-05 M, kcat 5.8 s^-1